Heme A biosynthesis in Rhizobium etli (strain ATCC 51251 / DSM 11541 / JCM 21823 / NBRC 15573 / CFN 42)

Class: Porphyrin-containing compound metabolism

Sub-pathway: heme A from heme O
Step 1 of 1: Heme A synthase, gene ctaA (RHE_CH01565), UniProt Q2K9W9, EC 1.17.99.9
  Fe(II)-heme o + 2 A + H2O => Fe(II)-heme a + 2 AH2 [RHEA:63388]
  Cofactors: heme b
  Location: Cell membrane; Multi-pass membrane protein
  Function: Catalyzes the conversion of heme O to heme A by two successive hydroxylations of the methyl group at C8. The first hydroxylation forms heme I, the second hydroxylation results in an unstable dihydroxymethyl group, which spontaneously dehydrates, resulting in the formyl group of heme A.
  Evidence for the pathway: by sequence model
